Pathways involved in protein turnover
Disrupted Anabolic and Catabolic Processes May Contribute to Alcohol-Accentuated SAIDS-Associated Wasting. Nicole J. LeCapitaine, et al. J Infect Dis. 2011 Oct 15;204(8):1246-1255. PMC3173505, F6

Pathways involved in protein turnover. Protein turnover involves a delicate balance of synthetic and catabolic mechanisms. Insulin and insulin-like growth factor 1 (IGF-1) signaling lead to protein synthesis through activation of the mTOR pathway, Akt signaling, and phosphorylation of forkhead box (FoxO). Protein degradation occurs via major cellular proteolytic pathways, which can be enhanced by cytokines and reactive oxygen species. Dysregulated insulin signaling, increased cytokine expression, decreased antioxidant capacity, and upregulation of the Ub-proteasome system can all lead to an imbalance in protein turnover, favoring degradation over synthesis. Circled pathway members, with arrows indicating direction of change, are the results presented in this article. Dashed arrows and crosses show what we predict occurs to other pathway members based on the data we have presented. Together, these changes may lead to decreased protein synthesis and enhanced protein breakdown.

Candidate Homo sapiens genes, from OCR of the figure and alias matching: FOXO3, FOXO6, AKT1, AKT2, FOXO4, IRS1, AKT3, FOXO1, TRIM63
